Relations of Homo sapiens TPTE in HumanCyc, through Pathway Commons
Pathway Commons derived these pairs by rule from the database's reactions. Any PMIDs belong to those reactions, and may not test the pair.

TPTE catalyses a step that precedes the step catalysed by SELENOO [PMID 30270044]; TPST1 [PMID 9501187]; TPST2.